Curated chemical-gene interactions, Comparative Toxicogenomics Database
Organism: Canis lupus familiaris

Effects on cell and tissue processes:
- the compound results in increased regulation of blood pressure, in Cardiovascular System (PMID 3051998)
- Diltiazem inhibits the reaction [the compound results in increased regulation of blood pressure], in Cardiovascular System (PMID 3051998)

Compound: Desoxycorticosterone (MeSH D003900)
